Organism: Homo sapiens
Location: Cell membrane; Single-pass type I membrane protein
General function: Involved in antigen binding
Specific function: Receptor for class I MHC antigens. Recognizes a broad spectrum of HLA-A, HLA-B, HLA-C and HLA-G alleles. Involved in the down-regulation of the immune response and the development of tolerance, e.g. towards transplants. Interferes with TNFRSF5- signaling and NF-kappa-B up-regulation. Inhibits receptor-mediated phosphorylation of cellular proteins and mobilization of intracellular calcium ions
Domains: ig (PF00047)

Associated metabolites:
Calcium

References:
PMID 15489334, PMID 18083107, PMID 15057824, PMID 10941837, PMID 9548455, PMID 11875462, PMID 9278324, PMID 9151699

Protein: Leukocyte immunoglobulin-like receptor subfamily B member 4 (gene LILRB4, UniProt Q8NHJ6, HMDBP07781, locus 19q13.4); also called CD85 antigen-like family member K, CD85k antigen, ILT-3, Immunoglobulin-like transcript 3, LIR-5, Leukocyte immunoglobulin-like receptor 5, Monocyte inhibitory receptor HM18